Organism: Homo sapiens

Receptors in cell-cell communication lists:
SDC2 (Syndecan-2): listed by Baccin 2019 (via LIANA); most lists have ligand and receptor the other way round

Ligand: PTPRJ
Protein name: Receptor-type tyrosine-protein phosphatase eta